Reaction: eicosanoyl-CoA + Malonyl-acyl-carrierprotein- = CO2 + O-(S-3-oxodocosanoylpantetheine-4'-phosphoryl)-L-serine residue + CoA
Not balanced or not checked.
Compounds:
- eicosanoyl-CoA (MNXM1103962; chebi:57380), C41H70N7O17P3S, charge -4, SMILES CCCCCCCCCCCCCCCCCCCC(=O)SCCNC(=O)CCNC(=O)[C@H](O)C(C)(C)COP(=O)([O-])OP(=O)([O-])OC[C@H]1O[C@@H](N2C=NC3=C2N=CN=C3N)[C@H](O)[C@@H]1OP(=O)([O-])[O-]
- Malonyl-acyl-carrierprotein- (MNXM731940; seedM:cpd11492)
- CO2 (MNXM13; chebi:16526), CO2, charge 0, SMILES O=C=O
- O-(S-3-oxodocosanoylpantetheine-4'-phosphoryl)-L-serine residue (MNXM6836; chebi:87849), C36H65N3O10PS*2, charge -1, SMILES [*]N[C@@H](COP(=O)([O-])OCC(C)(C)[C@@H](O)C(=O)NCCC(=O)NCCSC(=O)CC(=O)CCCCCCCCCCCCCCCCCCC)C([*])=O
- CoA (MNXM727276; chebi:57287), C21H32N7O16P3S, charge -4, SMILES CC(C)(COP(=O)([O-])OP(=O)([O-])OC[C@H]1O[C@@H](N2C=NC3=C2N=CN=C3N)[C@H](O)[C@@H]1OP(=O)([O-])[O-])[C@@H](O)C(=O)NCCC(=O)NCCS

The same reaction in each source database:
- ModelSEED: Icosanoyl-CoA + Malonyl-acyl-carrierprotein- = CoA + CO2 + 3-oxo-behenoyl-ACPs

Names: 3-oxo-behenoyl-[acyl-carrier protein] synthase; RXN1G-460.c; beta-ketoacyl-[acyl-carrier-protein] synthase I
EC numbers: 2.3.1.41 (beta-ketoacyl-[acyl-carrier-protein] synthase I)
Source identifiers: ModelSEED rxn26660
MetaNetX MNXR177846
